Organism: Shewanella oneidensis (strain ATCC 700550 / JCM 31522 / CIP 106686 / LMG 19005 / NCIMB 14063 / MR-1)

Sub-pathway: alpha-ribazole from 5,6-dimethylbenzimidazole
Step 1 of 2: Nicotinate-nucleotide--dimethylbenzimidazole phosphoribosyltransferase, gene cobT (SO_1035), UniProt Q8EI18, EC 2.4.2.21
  5,6-dimethylbenzimidazole + nicotinate beta-D-ribonucleotide = alpha-ribazole 5'-phosphate + nicotinate + H(+) [RHEA:11196]
  Evidence for the pathway: by sequence model

Pathway: alpha-ribazole biosynthesis (nucleoside biosynthesis) in Shewanella oneidensis (strain ATCC 700550 / JCM 31522 / CIP 106686 / LMG 19005 / NCIMB 14063 / MR-1).
